MNXR119163: reaction in the MetaNetX namespace

Reaction: L-selenocystathionine = L-selenohomocysteine + 2-aminoprop-2-enoate
Mass and charge balanced.
Compounds:
- L-selenocystathionine (MNXM731932; chebi:62226), C7H14N2O4Se, charge 0, SMILES [NH3+][C@@H](CC[Se]C[C@H]([NH3+])C(=O)[O-])C(=O)[O-]
- L-selenohomocysteine (MNXM733066; chebi:84850), C4H9NO2Se, charge 0, SMILES [NH3+][C@@H](CC[SeH])C(=O)[O-]
- 2-aminoprop-2-enoate (MNXM734499; chebi:76565), C3H5NO2, charge 0, SMILES C=C([NH3+])C(=O)[O-]

The same reaction in each source database:
- MetaCyc RXN-15137: L-selenocystathionine => 2-aminoprop-2-enoate + seleno-L-homocysteine
- ModelSEED rxn43082: Selenocystathionine = Dehydroalanine + Selenohomocysteine
